Organisms with evidence: Pseudomonas putida, Mus musculus, Rattus norvegicus, Homo sapiens, Arabidopsis thaliana, Escherichia coli str. K-12 substr. MG1655
Source: MetaCyc
The source copy stores no step order; order and directions below are inferred from shared metabolites.

Reaction steps:
1. caffeine + NAD(P)H + oxygen + H+ => paraxanthine + NAD(P)+ + formaldehyde + H2O (EC 1.14.13.179)
   enzyme: caffeine N3-demethylase [Pseudomonas putida], encoded by ndmD (H9N291) + ndmB (H9N290)
2. paraxanthine + NAD(P)H + oxygen + H+ => 7-methylxanthine + NAD(P)+ + formaldehyde + H2O (EC 1.14.13.178)
   enzyme: paraxanthine N1-demethylase [Pseudomonas putida], encoded by ndmD (H9N291) + ndmA (H9N289)
3. caffeine + NAD(P)H + oxygen + H+ => theobromine + NAD(P)+ + formaldehyde + H2O (EC 1.14.13.178)
   enzyme: caffeine demethylase, gene not recorded; activated by Co2+
   enzyme: caffeine N1-demethylase [Pseudomonas putida], encoded by ndmD (H9N291) + ndmA (H9N289)
   enzyme: caffeine demethylase, gene not recorded
4. theobromine + NAD(P)H + oxygen + H+ => 7-methylxanthine + NAD(P)+ + formaldehyde + H2O (EC 1.14.13.179)
   enzyme: theobromine N3-demethylase [Pseudomonas putida], encoded by ndmD (H9N291) + ndmB (H9N290)
   enzyme: theobromine N3-demethylase, gene not recorded (protein theobromine demethylase subunit); inhibited by Zn2+
5. 7-methylxanthine + NAD(P)H + oxygen + H+ => xanthine + NAD(P)+ + formaldehyde + H2O (EC 1.14.13.128)
   enzyme: 7-methylxanthine demethylase, gene not recorded; activated by Ca2+, Mg2+; inhibited by Ag+, Hg2+, Zn2+, Cu2+, Fe2+, Co2+
   enzyme: methylxanthine N7-demethylase [Pseudomonas putida], encoded by ndmE (R9TPE4) + ndmD (H9N291) + ndmC (M1EY73)
   follows step 2
6. xanthine + oxygen + H2O => urate + hydrogen peroxide (EC 1.17.3.2)
   enzyme: xanthine oxidase, gene not recorded (protein xanthine oxidase 61.8 kDa subunit + xanthine oxidase 65.6 kDa subunit + xanthine oxidase 71 kDa subunit)
   enzyme: xanthine oxidase [Mus musculus], encoded by Xdh (Q00519); cofactors: FAD
   enzyme: xanthine oxidase [Rattus norvegicus], encoded by Xdh (P22985); cofactors: a [2Fe-2S] iron-sulfur cluster, MoO2-molybdopterin cofactor, FAD; inhibited by allopurinol
   enzyme: xanthine oxidase, gene not recorded (protein xanthine oxidase monomer); cofactors: a [2Fe-2S] iron-sulfur cluster, FAD, molybdopterin
   enzyme: xanthine oxidase [Homo sapiens], encoded by XDH
7. xanthine + NAD+ + H2O <=> urate + NADH + H+ (EC 1.17.1.4)
   enzyme: xanthine dehydrogenase [Arabidopsis thaliana], encoded by XDH1 (At4g34890); inhibited by potassium cyanide, allopurinol, p-hydroxymercuribenzoate
   enzyme: xanthine dehydrogenase [Homo sapiens], encoded by XDH (P47989), XDH
   enzyme: xanthine:NAD+ oxidoreductase, gene not recorded (protein xanthine dehydrogenase subunit); cofactors: Se0, FAD, MoO2-molybdopterin cofactor, Fe3+
   enzyme: xanthine dehydrogenase [Rattus norvegicus], encoded by Xdh (P22985); cofactors: a [2Fe-2S] iron-sulfur cluster, MoO2-molybdopterin cofactor, FAD
   enzyme: xanthine dehydrogenase, gene not recorded; cofactors: FMN, Mo2+
   enzyme: xanthine dehydrogenase [Mus musculus], encoded by Xdh (Q00519)
   enzyme: xanthine dehydrogenase, gene not recorded (protein xanthine dehydrogenase α subunit + xanthine dehydrogenase β subunit + xanthine dehydrogenase γ subunit); cofactors: Se0, FAD, an iron-sulfur cluster, MoO2-molybdopterin cofactor; inhibited by hydrogen cyanide
   enzyme: xanthine dehydrogenase, gene not recorded
   enzyme: xanthine:NAD+ oxidoreductase [Escherichia coli], encoded by xdhA (b2866) + xdhB (b2867) + xdhC (b2868); cofactors: cytidylyl molybdenum cofactor
   follows step 5

Genes (11): ndmD, ndmB, ndmA, ndmE, ndmC, Xdh, XDH, XDH1, xdhA, xdhB, xdhC

The pathway described above is: caffeine degradation III (bacteria, via demethylation)

Identifier: PWY-6538
Synonyms: caffeine degradation (bacteria)
Pathway class: Caffeine Degradation
Part of: caffeine degradation IV (bacteria, via demethylation and oxidation)
Expected taxonomic range: Bacteria
Key reactions: caffeine N1-demethylase (NADH)
